RUNX1T1 (runt-related transcription factor 1; translocated to, 1 (cyclin D-related))
Signalling relations curated in SPIKE. Organism: Homo sapiens.

Interacts with: SIN3A (IP) [PMID 12874834, 16713569]; CEP170P1 (Y2H) [PMID 16189514, 17145710]; OTUD4 (Y2H) [PMID 17145710, 17353931]; HDAC1 (IP) [PMID 12874834, 16713569]; SCGB3A1 (IP) [PMID 17353931]; TCF3 (IP) [PMID 16713569]; TCF12 (IP) [PMID 16713569]; TCF4 (IP) [PMID 16713569]; UBQLN4 (IP) [PMID 16713569]; GFI1 (IP) [PMID 12874834, 16713569]; ABI3 (IP) [PMID 16189514, 16713569]; KPNA1 (IP) [PMID 16713569]; ATN1 (IP) [PMID 16713569]; ZNF652 (Y2H) [PMID 16966434, 17145710]; THRAP3 (Y2H) [PMID 17145710, 17353931]; HDAC8 (IP) [PMID 12874834, 16713569]; ZBTB16 (IP) [PMID 16713569]; CBFA2T3 (IP) [PMID 16713569]; CBFA2T2 (IP) [PMID 16713569]; NECAB2 (IP) [PMID 16189514, 16713569]; NCOR1 (IP) [PMID 12874834, 16713569]; KPNB1 (IP) [PMID 16713569]; NCOR2 (IP) [PMID 12874834, 16713569]; TAF9B (IP) [PMID 16189514, 16713569]; WBP11 (IP) [PMID 16189514, 16713569]
Interacts with: PSMD11 (Y2H) [PMID 17145710]; HDAC3 (IP) [PMID 12874834, 16713569]; HSP90AA1 (IP) [PMID 16713569]